Organism: Pseudomonas fluorescens (strain ATCC BAA-477 / NRRL B-23932 / Pf-5)

Sub-pathway: S-adenosyl-L-methionine from L-methionine
Step 1 of 1: S-adenosylmethionine synthase, gene metK (PFL_5788), UniProt Q4K4I7, EC 2.5.1.6
  L-methionine + ATP + H2O = S-adenosyl-L-methionine + phosphate + diphosphate [RHEA:21080]
  Cofactors: Mg(2+), K(+)
  Location: Cytoplasm
  Evidence for the pathway: by sequence model

Pathway: S-adenosyl-L-methionine biosynthesis (amino-acid biosynthesis) in Pseudomonas fluorescens (strain ATCC BAA-477 / NRRL B-23932 / Pf-5).
